5beta-Pregnane-3alpha,17alpha,20alpha-triol
KEGG compound C14680

Properties
* Formula: C21H36O3
* Exact mass: 336.2664
* Mol weight: 336.5087

Cross-references
* CAS: 1098-45-9
* PubChem: 17395679
* ChEBI: 34464
* NIKKAJI: J217.212G
